Relations of Saccharomyces cerevisiae adenosine 5'-monophosphate in KEGG, through Pathway Commons
The pairs below are inferred automatically from reactions and complexes. Any citations are for those, not for the pair itself.

adenosine 5'-monophosphate is produced from L-selenomethionine.